One subsystem of iECIAI1_1343, a genome-scale metabolic model of Escherichia coli IAI1: 11 reactions and 9 genes.
The model file names no subsystems; reactions are grouped by the subsystem or pathway that their identifiers have in BiGG, VMH, KEGG or MetaCyc, so a group may be only a fragment of its pathway.

- ATP C10H12N5O13P3 + Alpha-D-Ribose 5-phosphate <=> AMP C10H12N5O7P + H+ + 5-Phospho-alpha-D-ribose 1-diphosphate in the cytosol. Phosphoribosylpyrophosphate synthetase (EC 2.7.6.1), encoded by prsA [ECIAI1_1228].
- ATP C10H12N5O13P3 + 5-Phospho-alpha-D-ribose 1-diphosphate => Diphosphate + 1-(5-Phosphoribosyl)-ATP in the cytosol. ATP phosphoribosyltransferase (EC 2.4.2.17), encoded by hisG [ECIAI1_2089].
- H2O + 1-(5-Phosphoribosyl)-ATP => H+ + Diphosphate + 1-(5-Phosphoribosyl)-AMP in the cytosol. Phosphoribosyl-ATP pyrophosphatase (EC 3.6.1.31), encoded by hisI [ECIAI1_2096].
- H2O + 1-(5-Phosphoribosyl)-AMP => 1-(5-Phosphoribosyl)-5-[(5-phosphoribosylamino)methylideneamino]imidazole-4-carboxamide in the cytosol. Phosphoribosyl-AMP cyclohydrolase (EC 3.5.4.19), encoded by hisI [ECIAI1_2096].
- 1-(5-Phosphoribosyl)-5-[(5-phosphoribosylamino)methylideneamino]imidazole-4-carboxamide <=> 5-[(5-phospho-1-deoxyribulos-1-ylamino)methylideneamino]-1-(5-phosphoribosyl)imidazole-4-carboxamide in the cytosol. 1-(5-phosphoribosyl)-5-[(5-phosphoribosylamino)methylideneamino)imidazole-4-carboxamide isomerase (EC 5.3.1.16), encoded by hisA [ECIAI1_2094].
- L-Glutamine + 5-[(5-phospho-1-deoxyribulos-1-ylamino)methylideneamino]-1-(5-phosphoribosyl)imidazole-4-carboxamide => 5-Amino-1-(5-Phospho-D-ribosyl)imidazole-4-carboxamide + D-erythro-1-(Imidazol-4-yl)glycerol 3-phosphate + L-Glutamate + H+ in the cytosol. Imidazole-glycerol-3-phosphate synthase (EC 4.1.3.-, 2.4.2.-), encoded by hisH [ECIAI1_2093] and hisF [ECIAI1_2095].
- D-erythro-1-(Imidazol-4-yl)glycerol 3-phosphate => H2O + 3-(Imidazol-4-yl)-2-oxopropyl phosphate in the cytosol. Imidazoleglycerol-phosphate dehydratase (EC 4.2.1.19), encoded by hisB [ECIAI1_2092].
- L-Glutamate + 3-(Imidazol-4-yl)-2-oxopropyl phosphate => 2-Oxoglutarate + L-Histidinol phosphate in the cytosol. Histidinol-phosphate transaminase (EC 2.6.1.9), encoded by hisC [ECIAI1_2091].
- H2O + L-Histidinol phosphate => L-Histidinol + Phosphate in the cytosol. Histidinol-phosphatase (EC 3.1.3.15), encoded by hisB [ECIAI1_2092].
- H2O + L-Histidinol + 2 Nicotinamide adenine dinucleotide => 3 H+ + L-Histidine + 2 Nicotinamide adenine dinucleotide - reduced in the cytosol. Histidinol dehydrogenase (EC 1.1.1.23), encoded by hisD [ECIAI1_2090].
- H2O + Urocanate C6H5N2O2 => 4-Imidazolone-5-propanoate in the cytosol. Urocanase (EC 4.2.1.49), no gene assigned. Closed in the default model.

Subsystem: Histidine metabolism